UTP20 (Homo sapiens): relations recorded in Comparative Toxicogenomics Database
Gene-to-gene relations here were derived automatically, often by joining two papers through a shared chemical. They need not mean that one gene acts on the other.

UTP20 has its expression controlled by INS [PMID 28628672].
UTP20 is affected by 1-chloro-2,4-dinitrobenzene; 17beta-estradiol [PMID 31614463]; 2,3,7,8-tetrachlorodibenzodioxine [PMID 14761676]; 3,3',5-triiodo-L-thyronine [PMID 14761676]; 3-isobutyl-1-methyl-7H-xanthine [PMID 28628672]; 4,4'-sulfonyldiphenol [PMID 28628672]; CGP 52608 [PMID 28238834]; FR900359 [PMID 37730182]; N(alpha)-methyl-L-tryptophan [PMID 31054353]; Resveratrol [PMID 23557933]; Vitamin E [PMID 19244175]; all-trans-retinoic acid [PMID 15498508, 33167477]; alpha phellandrene [PMID 25075043]; aristolochic acid A [PMID 33212167]; benzo[a]pyrene [PMID 27901495]; benzo[a]pyrene diol epoxide I [PMID 26238291]; bisphenol A [PMID 28628672]; cadmium atom [PMID 35301059]; cisplatin [PMID 27392435, 27594783]; copper(II) sulfate [PMID 19549813]; cyclosporin A [PMID 25562108]; dexamethasone [PMID 28628672]; ethyl methanesulfonate [PMID 23649840]; hydrogen peroxide [PMID 20044591]; indometacin [PMID 28628672].
UTP20 is affected by methyl methanesulfonate [PMID 23649840]; paracetamol [PMID 29067470, 33387578]; perfluorononanoic acid [PMID 32588087]; potassium dichromate [PMID 23718831]; quercetin [PMID 21632981]; ribonucleotide; tamibarotene [PMID 15498508]; trichostatin A [PMID 24935251]; urethane [PMID 28818685]; valproic acid [PMID 23179753, 25979313, 29154799].
UTP20 is in a complex with RORA.